# TGF-beta-receptor type I homodimer complex

Organism: Mus musculus
Source: CORUM
Cell line: COS cells
Purification: cosedimentation through density gradients; anti tag coimmunoprecipitation
Reference: PMID 9472030

Subunits (1):
- Tgfbr1 (transforming growth factor, beta receptor I): TGF-beta receptor type-1

Functions: protein binding; transforming growth factor beta receptor signaling pathway; endoplasmic reticulum
